Organism: Mus musculus

Receptors in cell-cell communication lists:
Btla (B- and T-lymphocyte attenuator): listed by Baccin 2020, ConnectomeDB2025; most lists have ligand and receptor the other way round; inferred from the human pair; membrane ligand; curators' verdict: correct; PMID 15647361, 24205057
Cd160 (CD160 antigen): listed by ConnectomeDB2025; PMID 18193050
E9QNY6: listed by OmniPath ligrecextra; PMID 21982860, 15568026, 16169851, 29061848

Ligand: Tnfrsf14
Protein name: Tumor necrosis factor receptor superfamily member 14